Automatic matches of the figure's words to Homo sapiens gene names (unchecked): SOCS3, JAK2, IRS1, STAT3, PDE3B, NPY, POMC

Caption: Schematic of leptin intracellular signaling through the STAT3 and PI3K-PDE3B-cAMP pathways in the hypothalamus. Leptin binding to its receptor (Ob-Rb) induces activation of JAK2, receptor dimerization, and JAK2-mediated phosphorylation of intracellular part of Ob-Rb, followed by phosphorylation and activation of STAT3. Activated STAT3 dimerizes and translocates to the nucleus and transactivates target genes including SOCS3, NPY and POMC. Our evidence suggests that leptin also activates PI3K and PDE3B, and reduces cAMP levels. Decrease in cAMP levels appears to be important for STAT3 activation by leptin, because PDE3 inhibition reverses this effect of leptin in the hypothalamus. Also, leptin-induced PDE3B activation-dependent decrease in cAMP levels may directly modify (increase or decrease) expression of POMC, NT, NPY and other genes – a hypothesis needs to be experimentally tested. SOCS3 acts as a negative regulator of both the STAT3 and PI3K pathways of leptin signaling in the hypothalamus, a mechanism that plays a significant role in the development of central leptin resistance and DIO. Other pathways such as SHP2, MAPK/ERK, AMPK, and mTOR pathways and PTP1B that are known to play a role in regulating leptin action and leptin resistance in the hypothalamus have been left out to simplify the figure [modified from []].
Paper: Intracellular Leptin-Signaling Pathways in Hypothalamic Neurons: The Emerging Role of Phosphatidylinositol-3 Kinase-Phosphodiesterase-3B-cAMP Pathway. Abhiram Sahu. Neuroendocrinology. 2011 Jun;93(4):201-210. PMC3130491, F4
Pathway figure: Schematic of leptin intracellular signaling through the STAT3 and PI3K-PDE3B-cAMP pathways in the hypothalamus
